A KEGG ortholog group

## Reactions catalysed
Sedoheptulose 1,7-bisphosphate + H2O <=> Sedoheptulose 7-phosphate + Orthophosphate (R01845)

## Pathways
Carbon fixation in photosynthetic organisms (map00710)
Metabolic pathways (map01100)
Microbial metabolism in diverse environments (map01120)
Carbon metabolism (map01200)

## Modules
Reductive pentose phosphate cycle (Calvin cycle) (M00165)

## Functional classification
Enzymes > 3. Hydrolases > 3.1  Acting on ester bonds > 3.1.3  Phosphoric-monoester hydrolases > 3.1.3.37  this ortholog

The ortholog described above: sedoheptulose-bisphosphatase
KEGG ortholog K01100
EC: 3.1.3.37

## Genes in model organisms
Arabidopsis thaliana (thale cress): SBPASE
Oryza sativa japonica (Japanese rice): 4335227

## Cross-references
GO: 0050278

## References
Willingham NM et al. Molecular cloning of the Arabidopsis thaliana sedoheptulose-1,7-biphosphatase gene and expression studies in wheat and Arabidopsis thaliana. Plant Mol Biol 26:1191-200 (1994) PMID:7811976
